Pathway figure: Multiple Interactions of RUNX with the Hippo–YAP Pathway
Paper: The Multiple Interactions of RUNX with the Hippo–YAP Pathway. Linda Shyue Huey Chuang, et al. Cells. 2021 Nov;10(11):2925. PMC8616315, F2
Text mining of the figure suggests these Homo sapiens genes: LATS1, LATS2, RUNX3

Caption: Model of RUNX3, TEAD and YAP interactions in response to serum and cell density. Mitogenic stimulation and low cell density lead to RAC1-Trio-mediated inhibition of LATS1/2. Unphosphorylated YAP accumulates in the nucleus, interacts with TEAD to the exclusion of RUNX3, to activate genes related to proliferation. Under serum starvation or high cell density, LATS1/2 phosphorylate YAP, resulting in increased cytoplasmic accumulation of phosphorylated YAP. The phosphorylated YAP in the nucleus interacts with RUNX3 and disengages from TEAD, resulting in cell cycle arrest and tumor suppression. The YAP–TEAD–RUNX3 ternary complex, which could be an intermediate between YAP–TEAD and YAP–RUNX3, inhibits TEAD-driven transcription to suppress tumorigenesis.
